Relations of Homo sapiens DYRK3 in HumanCyc, through Pathway Commons
Pathway Commons derived these pairs by rule from the database's reactions. Any PMIDs belong to those reactions, and may not test the pair.

DYRK3 catalyses a step that follows the step catalysed by OGA [PMID 11788610].
DYRK3 controls consumption of Protein serine.